tRNA-fragment (cpd36693) in ModelSEED biochemistry

Synonyms: a tRNA fragment

MetaCyc tRNA-fragment

Formed in:
- H2O + CPD0-2354 <=> tRNAs + tRNA-fragment (rxn46933, EC 3.1.26.5)
- H2O + CPD0-2352 <=> CPD0-2353 + tRNA-fragment (rxn48202)